MNXR130269: butyrate--acetoacetate CoA-transferase

Reaction: acetoacetyl-CoA + 4-hydroxybutanoate = 4-hydroxybutanoyl-CoA + acetoacetate
Mass and charge balanced.
EC numbers: 2.8.3.9 (butyrate--acetoacetate CoA-transferase)

The same reaction in each source database:
- SABIO-RK 11118: Acetoacetyl-CoA + 4-Hydroxybutanoate = Acetoacetate + 4-Hydroxybutyryl-CoA
